Mal-EIIBC (cpd16156) in ModelSEED biochemistry

Formed in:
- L-Malate [inside] + Mal-EIIBC-phosphate [outside] <=> maltose-6-phosphate [outside] + Mal-EIIBC [outside] (rxn11136)
Consumed in:
- BglP-EIIA-phosphate + Mal-EIIBC <=> BglP-EIIA + Mal-EIIBC-phosphate (rxn11074)
- Mal-EIIBC + PtsG-EIIA-phosphate <=> Mal-EIIBC-phosphate + PtsG-EIIA (rxn11169)
- Mal-EIIBC + YpqE-EIIA-phosphate <=> Mal-EIIBC-phosphate + YpqE-EIIA (rxn11193)